ISU1 (SGD:S000006056)
GO-CAM causal activity model. Organism: Saccharomyces cerevisiae S288C.

Annotated activities:
- ISU1 has ATPase activator activity; input SSQ1 [direct assay: PMID 12756240]
- ISU1 has ferrous iron binding [direct assay: PMID 12970193]
- ISU1 has iron ion binding [direct assay: PMID 31532427]
- ISU1 acts in intracellular iron ion homeostasis [mutant phenotype: PMID 10468587]
- ISU1 acts in tRNA wobble uridine modification [genetic interaction: PMID 17283054]
- ISU1 acts in iron-sulfur cluster assembly [mutant phenotype: PMID 15143178]
- ISU1 has zinc ion binding [direct assay: PMID 31532427]
Other statements:
- ISU1 (located in mitochondrial matrix) [direct assay: PMID 10468587]
- ISU1 (located in mitochondrion) [high throughput direct assay: PMID 16823961]